# sordaricin 6-deoxyaltrosyltransferase
KEGG ortholog K22707
Symbol: sdnJ
EC: 2.4.1.353

## Functional classification
  KEGG Orthology (KO) > Brite Hierarchies > Protein families: metabolism > Glycosyltransferases
  Enzymes > 2. Transferases > 2.4  Glycosyltransferases > 2.4.1  Hexosyltransferases > 2.4.1.353  sordaricin 6-deoxyaltrosyltransferase
  Glycosyltransferases > Others > Other glycosyltransferases

## Cross-references
  COG: COG1819
  CAZy: GT1

## References
  Kudo F et al. Genome mining of the sordarin biosynthetic gene cluster from Sordaria araneosa Cain ATCC 36386: characterization of cycloaraneosene synthase and GDP-6-deoxyaltrose transferase. J Antibiot (Tokyo) 69:541-8 (2016) PMID:27072286
